PDHB, pyruvate dehydrogenase (lipoamide) beta (Macaca mulatta)

Lipid-related gene in the LIPID MAPS Proteome Database (LMP014501). Gene ID 574227. UniProt F6R4J1.

Alternate names: pyruvate dehydrogenase E1 component subunit beta, mitochondrial;
Map Location: chromosome:2
KEGG pathways: Carbon metabolism; Citrate cycle (TCA cycle); Glycolysis / Gluconeogenesis; HIF-1 signaling pathway; Metabolic pathways; Pyruvate metabolism; Pyruvate oxidation, pyruvate => acetyl-CoA
GO function: pyruvate dehydrogenase (acetyl-transferring) activity (IEA)
GO process: acetyl-CoA biosynthetic process from pyruvate (IEA); tricarboxylic acid cycle (IEA)
GO component: extracellular vesicular exosome (IEA); mitochondrion (IEA); nucleus (IEA); pyruvate dehydrogenase complex (IEA)
Domains: Pyruvate dehydrogenase E1 component subunit beta; Thiamin diphosphate-binding fold; Transketolase, C-terminal; Transketolase, C-terminal/Pyruvate-ferredoxin oxidoreductase, domain II; Transketolase-like, pyrimidine-binding domain